EC 3.6.4.13: RNA helicase (BRENDA) (part 10 of 13)
Reaction: a nucleoside triphosphate + H2O = a nucleoside diphosphate + phosphate

Variants (continued):
- the N-terminal part of the TGBp1 NTPase/helicase domain comprising conserved motifs I, Ia and II is sufficient for ATP hydrolysis, RNA binding and homologous proteinĀprotein interactions. Point mutations in a single conserved basic amino acid residue upstream of motif I have little effect on the activities of C-terminally truncated mutants of both TGBp1 proteins. When introduced into the full-length NTPase/helicase domains, these mutations cause a substantial decrease in the ATPase activity of the protein, suggesting that the conserved basic amino acid residue upstream of motif I is required to maintain a reaction-competent conformation of the TGBp1 ATPase active site; potato virus X, Poa semilatent virus [Leshchiner 2006]
- trageting of the enzyme DDX6 with shRNA in N2a cells. Construction of a mutant DDX6 that contains a point mutation within the DEAD box motif II of DDX6 and thus lacks helicase activity, but is still able to coimmunoprecipitate TRIM32; Mus musculus [Nicklas 2015]
- trans interference by BMV 1a protein helicase mutants with BMV 1a protein-stimulated RNA3 accumulation, overview; Brome mosaic virus [Wang 2005]
- virus-induced ISE2 gene silencing, TRV constructs are introduced into Agrobacterium strain GV3101 for plant infiltrations. Loss of ISE2 compromises C-to-U RNA editing at specific sites. Total RNA is isolated from leaves of the same age as the ISE2-SUP leaves analyzed, and RNA editing at the six candidate ISE2-specific sites and several unaffected sites is measured. The clpP1-559 site exhibited reduced RNA editing efficiency in both the ISE2-SUP and the var2-2 leaves, but the extent of RNA editing in ISE2-SUP leaves (25%) is less than half of that in var2-2 leaves (59%). Thus, depletion of ISE2 has a more drastic effect on the RNA editing efficiency at the clpP1-559 site than depletion of FTSH2. Similarly, while the var2-2 mutant displays decreased RNA editing at petL-5 and rpoA-200, the decrease at those sites is more drastic in ISE2-SUP leaves than in var2-2 leaves. Accumulation of chloroplast mRNAs is altered in the absence of ISE2; Arabidopsis thaliana [Bobik 2017]
- wild-type and mutant enzymes in vitro RNA binding and unwinding or in the cell during HIV-1 production during RNA helicase A-RNA interaction and RNA helicase A-stimulated viral RNA processes, overview. The mutations do not prevent RNA helicase A from binding to HIV-1 RNA in vitro aswell, but dramatically reduce RNA helicase A-HIV-1 RNA interaction in the cells; Homo sapiens [Xing 2014]
- A115C/D262C (site-directed mutagenesis, the mutant shows activity, structure and substrate specificity similar to the wild-type); Bacillus subtilis [Theissen 2008]
- A115C/E224C (site-directed mutagenesis, the mutant shows activity, structure and substrate specificity similar to the wild-type); Bacillus subtilis [Theissen 2008]
- A115C/S229C (site-directed mutagenesis, the mutant shows activity, structure and substrate specificity similar to the wild-type); Bacillus subtilis [Theissen 2008]
- D172A (the ration of (kcat/Km)ATP/(kcat/Km)GTP is 41% of the ratio determined for the wild-type enzyme); West Nile virus [Despins 2010]
- D279A (site-directed mutagenesis, the mutation affects ATP hydrolysis); Homo sapiens [Hug 2014]
- D310H (site-directed mutagenesis of the V motif, leads to altered enzyme activity, overview); Escherichia coli [Worrall 2008]
- D313H (site-directed mutagenesis of the V motif, leads to altered enzyme activity, overview); Escherichia coli [Worrall 2008]
- D755A (site-directed mutagenesis, mutation in the conserved BMV 1a protein helicase motif, the mutant shows abolished RNA recruitment and RNA stabilization, and thus RNA replication function, but normal accumulation, localization, and 2apol recruitment, the mutant shows 90% reduced ATPase activity compared to the wild-type enzyme); Brome mosaic virus [Wang 2005]
- DELTA53-105 (a region within the N-terminus of RHAU, referred to as the RSM, interacts with human telomerase RNA); Homo sapiens [Booy 2012]
- E168A (site-directed mutagenesis, the mutation eliminates ATP hydrolysis and helicase activity, and the mutant is unable to restore PexsD-lacZ activity to levels observed with wild-type DeaD); Pseudomonas aeruginosa [Intile 2015]
- E168Q (site-directed mutagenesis, the mutation eliminates ATP hydrolysis and helicase activity, and the mutant is unable to restore PexsD-lacZ activity to levels observed with wild-type DeaD); Pseudomonas aeruginosa [Intile 2015]
- E169A (the ration of (kcat/Km)ATP/(kcat/Km)GTP is 38% of the ratio determined for the wild-type enzyme); West Nile virus [Despins 2010]
- E173A (the ration of (kcat/Km)ATP/(kcat/Km)GTP is 17% of the ratio determined for the wild-type enzyme); West Nile virus [Despins 2010]
- E180A (the ration of (kcat/Km)ATP/(kcat/Km)GTP is 35% of the ratio determined for the wild-type enzyme); West Nile virus [Despins 2010]
- E182A (the ration of (kcat/Km)ATP/(kcat/Km)GTP is 29% of the ratio determined for the wild-type enzyme); West Nile virus [Despins 2010]
- E300A (mutation causes severe defect in RNA unwinding that correlates with reduced rate of ATP hydrolysis); Vaccinia virus [Gross 1998]
- E909K (site-directed mutagenesis, the temperature-sensitive mutant, encoded by the slt22-1 allele, is synthetically lethal with mutations in U2 or U6 snRNAs that affect the stability or conformation of U2/U6 helix II. The ATPase activity of this variant is no longer stimulated by a U2/ U6 duplex, it is proposed that Brr2 might proofread U2/U6 interactions. The E909K exchange in Brr2 blocks splicing in extracts at or before the first catalytic step and leads to the appearance of an off-pathway spliceosomal particle following B complex formation, which lacks U4 and U5 snRNAs); Saccharomyces cerevisiae [Absmeier 2016]
- F162A (kcat/KM for ATP is 1% of wild-type value); Saccharomyces cerevisiae [Cordin 2004]
- F162L (kcat/KM for ATP is 25% of wild-type value); Saccharomyces cerevisiae [Cordin 2004]
- F179A (the ration of (kcat/Km)ATP/(kcat/Km)GTP is 19% of the ratio determined for the wild-type enzyme); West Nile virus [Despins 2010]
- F192E (site-directed mutagenesis, the mutant shows slightly reduced activity compared with the wild-type enzyme. Upf1F192E definitely prefers to unwind a dsDNA than to translocate it, strand switching); Homo sapiens [Fiorini 2015]
- F788A (site-directed mutagenesis, mutation in the conserved BMV 1a protein helicase motif, the mutant shows abolished RNA recruitment and RNA stabilization, and thus RNA replication function, but normal accumulation, localization, and 2apol recruitment, the mutant shows 30% reduced ATPase activity compared to the wild-type enzyme); Brome mosaic virus [Wang 2005]
- G199A (mutation in WALKER A motif, PCR-based mutagenesis, ATPase and RNA helicase activity lost); Japanese encephalitis virus [Yamashita 2008]
- G460A (mutation of residues of the arginine finger within the active sites of ATP hydrolysis, no effect on either ATPase or RNA-unwinding activities); Japanese encephalitis virus [Yamashita 2008]
- G463A (mutation of residues of the arginine finger within the active sites of ATP hydrolysis, no effect on either ATPase or RNA-unwinding activities); Japanese encephalitis virus [Yamashita 2008]
- G781S (site-directed mutagenesis, mutation in the conserved BMV 1a protein helicase motif, the mutant shows abolished RNA recruitment and RNA stabilization, and thus RNA replication function, but normal accumulation, localization, and 2apol recruitment, the mutant shows 75% reduced ATPase activity compared to the wild-type enzyme); Brome mosaic virus [Wang 2005]
- G858R (site-directed mutagenesis, the mutant shows differing cross-linking profiles compared to wild-type Brr2, the mutation is in the NC 5'HP/separator loop with U6 snRNA); Saccharomyces cerevisiae [Absmeier 2016]
- H293A (mutation results in a protein with a significantly higher level of ATPase in the absence of RNA. The mutant protein still unwinds RNA. In the presence of RNA, the H293A mutant hydrolyzes ATP slower than wild-type); Hepacivirus C [Frick 2007]
- H299A (mutation elicits defects in RNA unwinding but spares the ATPase activity); Vaccinia virus [Gross 1998]
- H320D (site-directed mutagenesis of the V motif, leads to altered enzyme activity, overview); Escherichia coli [Worrall 2008]
- H51A (site-directed mutagenesis, the mutant has an inactivated protease domain showing enhanced RNA helicase compared to wild-type full-length enzyme); Dengue virus type 2 [Yon 2005]
- H903A (site-directed mutagenesis, mutation in the conserved BMV 1a protein helicase motif, the mutant shows abolished RNA recruitment and RNA stabilization, and thus RNA replication function, but normal accumulation, localization, and 2apol recruitment, the mutant shows 45% reduced ATPase activity compared to the wild-type enzyme); Brome mosaic virus [Wang 2005]
- K177A (mutant enzyme shows no stimulation of ATPase activity by single-stranded RNA); Saccharomyces cerevisiae [Bernstein 2008]
- K186A (the ration of (kcat/Km)ATP/(kcat/Km)GTP is 15% of the ratio determined for the wild-type enzyme); West Nile virus [Despins 2010]
- K187A (the ration of (kcat/Km)ATP/(kcat/Km)GTP is 8% of the ratio determined for the wild-type enzyme); West Nile virus [Despins 2010]
- K191A (mutation causes severe defect in RNA unwinding that correlates with reduced rate of ATP hydrolysis); Vaccinia virus [Gross 1998]
- K191S (site-directed mutagenesis, the mutation affects ATP binding); Homo sapiens [Hug 2014]
- K199A/T200A (site-directed mutagenesis, mutant avoid of basal and of RNA-stimulated NTPase activity); Dengue virus [Wang 2009a]
- K199A/T200A (site-directed mutagenesis, the mutation in the C-terminal domain of NS3 eliminates both the basal and the RNA-stimulated NTPase activity); Dengue virus [Wang 2009a]
- K200A (mutation in WALKER A motif, PCR-based mutagenesis, ATPase and RNA helicase activity lost); Japanese encephalitis virus [Yamashita 2008]
- K200D (PCR-based mutagenesis, ATPase and RNA helicase activity lost); Japanese encephalitis virus [Yamashita 2008]
- K200E (PCR-based mutagenesis, ATPase and RNA helicase activity lost); Japanese encephalitis virus [Yamashita 2008]
- K200H (PCR-based mutagenesis, ATPase and RNA helicase activity lost); Japanese encephalitis virus [Yamashita 2008]
- K200N (PCR-based mutagenesis, ATPase and RNA helicase activity lost); Japanese encephalitis virus [Yamashita 2008]
- K200Q (PCR-based mutagenesis, ATPase and RNA helicase activity lost); Japanese encephalitis virus [Yamashita 2008]
- K200R (PCR-based mutagenesis, ATPase and RNA helicase activity lost); Japanese encephalitis virus [Yamashita 2008]
- K232A (site-directed mutagenesis in the helicase domain of NS3); Classical swine fever virus [Wen 2009]
- K235A (site-directed mutagenesis of a conserved Lys residue in RNA binding domain dsRBD2, the mutation does not prevent purified full-length RNA helicase A from binding and unwinding duplex RNA in vitro, but efficiently inhibits RNA helicase A-stimulated HIV-1 RNA metabolism including the accumulation of viral mRNA and tRNALys3 annealing to viral RNA); Homo sapiens [Xing 2014]
- K236A (site-directed mutagenesis of a conserved Lys residue in RNA binding domain dsRBD2, the mutation does not prevent purified full-length RNA helicase A from binding and unwinding duplex RNA in vitro, but efficiently inhibits RNA helicase A-stimulated HIV-1 RNA metabolism including the accumulation of viral mRNA and tRNALys3 annealing to viral RNA); Homo sapiens [Xing 2014]
- K236E (mutant exhibits relatively minor reduction in interaction with SNV PCE); Homo sapiens [Ranji 2011]
- K50R (site-directed mutagenesis, ATPase dead mutant, fails completely to unwind triplex substrates); Homo sapiens [Guo 2015]
- K54A (site-directed mutagenesis of a conserved Lys residue in RNA binding domain dsRBD1, the mutation does not prevent purified full-length RNA helicase A from binding and unwinding duplex RNA in vitro, but efficiently inhibits RNA helicase A-stimulated HIV-1 RNA metabolism including the accumulation of viral mRNA and tRNALys3 annealing to viral RNA); Homo sapiens [Xing 2014]
- K54A/K55A (mutant exhibits relatively minor reduction in interaction with SNV PCE); Homo sapiens [Ranji 2011]
- K54A/K55A/K236E (triple mutant shows a severe reduction in interaction with junD post-transcriptional control element (PCE) or SNV PCE compared with wild-type); Homo sapiens [Ranji 2011]
- K55A (site-directed mutagenesis of a conserved Lys residue in RNA binding domain dsRBD1, the mutation does not prevent purified full-length RNA helicase A from binding and unwinding duplex RNA in vitro, but efficiently inhibits RNA helicase A-stimulated HIV-1 RNA metabolism including the accumulation of viral mRNA and tRNALys3 annealing to viral RNA); Homo sapiens [Xing 2014]
- K691A (site-directed mutagenesis, mutation in the conserved BMV 1a protein helicase motif, the mutant shows abolished RNA recruitment and RNA stabilization, and thus RNA replication function, but normal accumulation, localization, and 2apol recruitment, the mutant shows 80% reduced ATPase activity compared to the wild-type enzyme); Brome mosaic virus [Wang 2005]
- K829A (site-directed mutagenesis, mutation of the invariant lysine residue from motif I involved in ATP binding and hydrolysis drastically reduced Aquarius's ability to bind ATP and ADP and to hydroxadlyze ATP, the mutant shows significantly reduced ATPase activity compared to wild-type enzyme); Homo sapiens [De 2015]
- K897del (site-directed mutagenesis, the mutant fails in unwinding the DNA substrates); Homo sapiens [Guo 2015]
- M1708A (NS3-4A construct, ability to bind and unwind RNA in vitro, mutation reduces functional NS3-4A binding affinity for RNA by 500-fold relative to the wild-type); Hepacivirus C [Beran 2009]
- M1708A (site-directed mutagenesis, the NS3-4A mutant shows decreased ATPase activity and reduced RNA stimulation activity compared to wild-type NS3); Hepacivirus C [Beran 2009]
- Q169A (kcat/KM for ATP is 0.3% of wild-type value); Saccharomyces cerevisiae [Cordin 2004]
- Q169E (kcat/KM for ATP is 0.4% of wild-type value); Saccharomyces cerevisiae [Cordin 2004]
- Q188A (the ration of (kcat/Km)ATP/(kcat/Km)GTP is 33% of the ratio determined for the wild-type enzyme); West Nile virus [Despins 2010]
- Q457A (mutation of residues of the arginine finger within the active sites of ATP hydrolysis, 80% reduction of ATPase activity, no RNA helicase activity); Japanese encephalitis virus [Yamashita 2008]
- Q785A (site-directed mutagenesis, mutation in the conserved BMV 1a protein helicase motif, the mutant shows abolished RNA recruitment and RNA stabilization, and thus RNA replication function, but normal accumulation, localization, and 2apol recruitment, the mutant shows 65% reduced ATPase activity compared to the wild-type enzyme); Brome mosaic virus [Wang 2005]
- Q785E (site-directed mutagenesis, mutation in the conserved BMV 1a protein helicase motif, the mutant shows abolished RNA recruitment and RNA stabilization, and thus RNA replication function, but normal accumulation, localization, and 2apol recruitment, the mutant shows 75% reduced ATPase activity compared to the wild-type enzyme); Brome mosaic virus [Wang 2005]
- R170A (the ration of (kcat/Km)ATP/(kcat/Km)GTP is 31% of the ratio determined for the wild-type enzyme); West Nile virus [Despins 2010]
- R184Q/K185N/R186G/K187N (construction of the N-terminally truncated mutant NS3DELTA180 containing a mutated RNA substrate biding motif, the mutant shows reduced RTPase activity); Dengue virus type 2 [Yon 2005]
- R185A (inactive mutant enzyme); West Nile virus [Despins 2010]
- R229A (mutation causes severe defect in RNA unwinding that correlates with reduced rate of ATP hydrolysis); Vaccinia virus [Gross 1998]
- R458A (mutation of residues of the arginine finger within the active sites of ATP hydrolysis, 90% reduction of ATPase activity, no RNA helicase activity); Japanese encephalitis virus [Yamashita 2008]
- R459A (mutation of residues of the arginine finger within the active sites of ATP hydrolysis, no effect on either ATPase or RNA-unwinding activities); Japanese encephalitis virus [Yamashita 2008]
- R461A (mutation of residues of the arginine finger within the active sites of ATP hydrolysis, no ATPase activity, no RNA helicase activity); Japanese encephalitis virus [Yamashita 2008]
- R464A (mutation of residues of the arginine finger within the active sites of ATP hydrolysis, no ATPase activity, no RNA helicase activity); Japanese encephalitis virus [Yamashita 2008]
- R681C (site-directed mutagenesis, a brr2 mutation linked to the RP33 form of autosomal dominant retinitis pigmentosa, it maps to the linker between the RecA domains of the NC, the mutation leads to altered Brr2 ATPase activity and aberrant partitioning of spliceosomes along activation and discard pathways); Saccharomyces cerevisiae [Absmeier 2016]
- R681H (site-directed mutagenesis, a brr2 mutation linked to the RP33 form of autosomal dominant retinitis pigmentosa, it maps to the linker between the RecA domains of the NC, the mutation leads to altered Brr2 ATPase activity and aberrant partitioning of spliceosomes along activation and discard pathways); Saccharomyces cerevisiae [Absmeier 2016]
- R791A (site-directed mutagenesis, mutation in the conserved BMV 1a protein helicase motif, the mutant shows abolished RNA recruitment and RNA stabilization, and thus RNA replication function, but normal accumulation, localization, and 2apol recruitment, the mutant shows 10% increased ATPase activity compared to the wild-type enzyme); Brome mosaic virus [Wang 2005]
- R806H (interacts with the circadian oscillator component FREQUENCY (FRQ), but interaction between the FRQFRHR806H complex (FFC) and White Collar Complex is severely affected); Neurospora sp. [Shi 2010]
- R806H (site-directed mutagenesis, the mutation resides in a positively charged surface of the KOW domain, far removed from the helicase core, and disrupts circadian rhythms); Neurospora crassa [Conrad 2016]
- R815L (site-directed mutagenesis, mutation in the conserved BMV 1a protein helicase motif, the mutant shows abolished RNA recruitment and RNA stabilization, and thus RNA replication function, but normal accumulation, localization, and 2apol recruitment, the mutant shows 60% increased ATPase activity compared to the wild-type enzyme); Brome mosaic virus [Wang 2005]
- R938A (site-directed mutagenesis, mutation in the conserved BMV 1a protein helicase motif, the mutant shows abolished RNA recruitment and RNA stabilization, and thus RNA replication function, but normal accumulation, localization, and 2apol recruitment, the mutant shows 45% reduced ATPase activity compared to the wild-type enzyme); Brome mosaic virus [Wang 2005]
- S108C/E224C (site-directed mutagenesis, the mutant shows activity, structure and substrate specificity similar to the wild-type); Bacillus subtilis [Theissen 2008]
- S108C/S229C (site-directed mutagenesis, the mutant shows activity, structure and substrate specificity similar to the wild-type); Bacillus subtilis [Theissen 2008]
- S1369R (NS3-4A construct, suppressor mutant, ATP-coupled RNA affinity identical to that of wild-type NS3-4A); Hepacivirus C [Beran 2009]
- S1369R (site-directed mutagenesis, the NS3-4A mutant shows increased ATPase activity and RNA stimulation activity compared to wild-type NS3); Hepacivirus C [Beran 2009]
- S1369R/M1708A (NS3-4A construct, reduced ATP-coupled RNA affinity of the single mutant suppressed by the addition of the S1369R mutation); Hepacivirus C [Beran 2009]
- S1369R/M1708A (site-directed mutagenesis, the NS3-4A mutant shows increased ATPase activity and reduced RNA stimulation activity compared to wild-type NS3); Hepacivirus C [Beran 2009]
- S1369R/Y1702A (NS3-4A construct, reduced ATP-coupled RNA affinity of the single mutant suppressed by the addition of the S1369R mutation); Hepacivirus C [Beran 2009]
- S1369R/Y1702A (site-directed mutagenesis, the NS3-4A mutant shows decreased ATPase activity and reduced RNA stimulation activity compared to wild-type NS3); Hepacivirus C [Beran 2009]
- S790A (site-directed mutagenesis, mutation in the conserved BMV 1a protein helicase motif, the mutant shows abolished RNA recruitment and RNA stabilization, and thus RNA replication function, but normal accumulation, localization, and 2apol recruitment, the mutant shows 60% reduced ATPase activity compared to the wild-type enzyme); Brome mosaic virus [Wang 2005]
- S790W (site-directed mutagenesis, mutation in the conserved BMV 1a protein helicase motif, the mutant shows abolished RNA recruitment and RNA stabilization, and thus RNA replication function, but normal accumulation, localization, and 2apol recruitment, the mutant shows 70% reduced ATPase activity compared to the wild-type enzyme); Brome mosaic virus [Wang 2005]
- T166A (kcat/KM for ATP is 37% of wild-type value); Saccharomyces cerevisiae [Cordin 2004]
- T166S (kcat/KM for ATP is 26% of wild-type value); Saccharomyces cerevisiae [Cordin 2004]
- T192A (mutation causes severe defect in RNA unwinding that correlates with reduced rate of ATP hydrolysis); Vaccinia virus [Gross 1998]
- T201A (mutation in WALKER A motif, PCR-based mutagenesis, ATPase and RNA helicase activity lost); Japanese encephalitis virus [Yamashita 2008]
- T326A (mutation elicits defects in RNA unwinding but spares the ATPase activity); Vaccinia virus [Gross 1998]
- T328A (mutation elicits defects in RNA unwinding but spares the ATPase activity); Vaccinia virus [Gross 1998]
- T812A/Y813A (site-directed mutagenesis, mutation in the conserved BMV 1a protein helicase motif, the mutant shows abolished RNA recruitment and RNA stabilization, and thus RNA replication function, but normal accumulation, localization, and 2apol recruitment, the mutant shows unaltered ATPase activity compared to the wild-type enzyme); Brome mosaic virus [Wang 2005]
- V142G (site-directed mutagenesis, the substitution near the N-terminus alters protein complex of frequency (FRQ) and white-collar complex (WCC)binding to FRH, but produces an unusual short clock period); Neurospora crassa [Conrad 2016]
- V462A (mutation of residues of the arginine finger within the active sites of ATP hydrolysis, no effect on either ATPase or RNA-unwinding activities); Japanese encephalitis virus [Yamashita 2008]
- V683L (site-directed mutagenesis, a brr2 mutation linked to the RP33 form of autosomal dominant retinitis pigmentosa, it maps to the linker between the RecA domains of the NC, the mutation leads to altered Brr2 ATPase activity and aberrant partitioning of spliceosomes along activation and discard pathways); Saccharomyces cerevisiae [Absmeier 2016]
- Y1196A (site-directed mutagenesis, mutation of a conserved aromatic residue located near the putative RNA-binding surface of the RecA2 inhibits Aquarius's RNA-unwinding activity without changing its RNA-binding and ATPase properties, a helicase-deficient mutant); Homo sapiens [De 2015]
- Y1702A (NS3-4A construct, ability to bind and unwind RNA in vitro, mutation reduces functional NS3-4A binding affinity for RNA by 500-fold relative to the wild-type); Hepacivirus C [Beran 2009]
- Y1702A (site-directed mutagenesis, the NS3-4A mutant shows decreased ATPase activity and reduced RNA stimulation activity compared to wild-type NS3); Hepacivirus C [Beran 2009]
- Y383A (site-directed mutagenesis, the mutation causes the formation of a higher order molecular weight species in binding of RNaseE by RhlB); Escherichia coli [Worrall 2008]
- Y593F (expression of the mutant enzyme in SW620 cells leads to Snail repression, E-cadherin upregulation and vimentin repression); Homo sapiens [Carter 2010]
- Y689C (site-directed mutagenesis, a brr2 mutation linked to the RP33 form of autosomal dominant retinitis pigmentosa, it maps to the beginning of the RecA2 domain); Saccharomyces cerevisiae [Absmeier 2016]

Subunits:
- DEN2 nonstructural protein 3, NS3, has a serine protease domain and requires the hydrophilic domain of NS2B for activation; Dengue virus type 2 [Yon 2005]
- Ded1 domain structure, the C-terminal domain lies outside of the helicase core domain. It contains TORC1-dependent phosphoserines, and two conserved tryptophans at the C-terminal tail; Saccharomyces cerevisiae [Aryanpur 2019]
- domain organization of RH3 protein; Arabidopsis thaliana, Zea mays [Asakura 2012]
- enzyme Aquarius is integrated into the spliceosome as part of the intron-binding complex (IBC). The ARM domain is essential for IBC formation; Homo sapiens [De 2015]
- location of the nine conserved sequence motifs in the DEAD box helicase RhlB, structure modelling, overview; Escherichia coli [Worrall 2008]
- the C-terminal domain of the enzyme contains the Walker A and Walker B motifs, i.e. motif I, GK(S/T) and motif II, DExD/H; Dengue virus [Wang 2009a]
- the C-terminal region of NS3 forms the RNA helicase domain. The ATP binding site is housed between these two subdomains, structure modelling, overview; Dengue virus [Lescar 2008]
- the enzyme activity is located in the C-terminal nucleoside triphosphatase/helicase domain of the BMV 1a protein RNA replication factor, BMV 1a protein contains an N-terminal capping domain with m7G-methyltransferase and m7GMP binding activities, and a C-terminal NTPase/helicase-like domain, comprising residues 562-961, containing 7 conserved helicase motifs, the two domains are separated by a proline-rich region, overview; Brome mosaic virus [Wang 2005]
- the linker region plays a critical role in determining the protein-protein interactions that leads to the formation of the active oligomer; West Nile virus [Feito 2008]
- x * 100000, gel filtration; Homo sapiens [Flores-Rozas 1993]
- x * 119037, calculated from sequence; Homo sapiens [Imamura 1998]
- x * 49800, recombinant C-terminal helicase domain (amino-acid sequence corresponding to that between residues 189 and 620 of the predicted NS3 polypeptide), SDS-PAGE; Kokobera virus [De Colibus 2007]
- x * 56941, sequence calculation; Staphylococcus aureus [Kim 2016]
- x * 66000, recombinant NS3, SDS-PAGE, x * 109000, recombinant MBP-fusion NS3 protein, SDS-PAGE; Rice hoja blanca tenuivirus [Schnettler 2009]
- x * 70000, His-tagged enzyme, SDS-PAGE; Vaccinia virus [Gross 1998]
- dimer (crystal structure, three-domain structure with asymmetric distribution of charges on the surface and a tunnel structure for RNA substrate access, overview); Dengue virus [Xu 2005]
- dimer (the helicase core of CsdA is comprised of two RecA-like domains (RecA1 and RecA2) joined by a flexible linker and contains all conserved motifs, two previously auxiliary domains are found: a dimerization domain (DD) and an RNA-binding domain (RBD), conformational flexibilities of the helicase core domains and C-terminal regions, enzyme domain structure, three-dimensional modelling, detailed overview. DD is indispensable for stabilizing the CsdA dimeric structure. Structure comparisons); Escherichia coli [Xu 2017]
- monomer (1 * 130000, SDS-PAGE); Homo sapiens [Lee 1992]
- monomer (DbpA is monomeric in solution up to a concentration of 25 mM and over the temperature range of 4°C to 22°C); Escherichia coli [Talavera 2005]
- monomer (alphabeta, 29% alpha-helix, 15% beta-sheet, and 56% non-regular structures, globular monomer accounts for 90%, a small percentage (7%) of dimers or trimers, higher oligomers almost absent (3%), analytical centrifugation and gel filtration); West Nile virus [Feito 2008]
- monomer (in solution, x * 66000, about, recombinant soluble His6-tagged C-terminal portion of NS3, SDS-PAGE); West Nile virus [Feito 2008]
- pentamer; Homo sapiens [De 2015]

References:
[Yon 2005] Yon, C.; Teramoto, T.; Mueller, N.; Phelan, J.; Ganesh, V.K.; Murthy, K.H.; Padmanabhan, R. Modulation of the nucleoside triphosphatase/RNA helicase and 5'-RNA triphosphatase activities of Dengue virus type 2 nonstructural protein 3 (NS3) by interaction with NS5, the RNA-dependent RNA polymerase (2005), J. Biol. Chem., 280, 27412-27419.
[Xu 2005] Xu, T.; Sampath, A.; Chao, A.; Wen, D.; Nanao, M.; Chene, P.; Vasudevan Subhash, G.; Lescar, J. Structure of the Dengue virus helicase/nucleoside triphosphatase catalytic domain at a resolution of 2.4 A (2005), J. Virol., 79, 10278-10288.
[Wang 2005] Wang, X.; Lee, W.M.; Watanabe, T.; Schwartz, M.; Janda, M.; Ahlquist, P. Brome mosaic virus 1a nucleoside triphosphatase/helicase domain plays crucial roles in recruiting RNA replication templates (2005), J. Virol., 79, 13747-13758.
[Yamashita 2008] Yamashita, T.; Unno, H.; Mori, Y.; Tani, H.; Moriishi, K.; Takamizawa, A.; Agoh, M.; Tsukihara, T.; Matsuura, Y. Crystal structure of the catalytic domain of Japanese encephalitis virus NS3 helicase/nucleoside triphosphatase at a resolution of 1.8 A (2008), Virology, 373, 426-436.
[De Colibus 2007] De Colibus, L.; Speroni, S.; Coutard, B.; Forrester, N.L.; Gould, E.; Canard, B.; Mattevi, A. Purification and crystallization of Kokobera virus helicase. (2007), Acta Crystallogr. Sect. F, 63, 193-195.
[Frick 2007] Frick, D.N. The hepatitis C virus NS3 protein: a model RNA helicase and potential drug target (2007), Curr. Issues Mol. Biol., 9, 1-20.
[Cordin 2004] Cordin, O.; Tanner, N.K.; Doere, M.; Linder, P.; Banroques, J. The newly discovered Q motif of DEAD-box RNA helicases regulates RNA-binding and helicase activity (2004), EMBO J., 23, 2478-2487.
[Lee 1992] Lee, C.G.; Hurwitz, J. A new RNA helicase isolated from HeLa cells that catalytically translocates in the 3' to 5' direction. (1992), J. Biol. Chem., 267, 4398-4407.
[Flores-Rozas 1993] Flores-Rozas, H.; Hurwitz, J. Characterization of a new RNA helicase from nuclear extracts of HeLa cells which translocates in the 5' to 3' direction. (1993), J. Biol. Chem., 268, 21372-21383.
[Bernstein 2008] Bernstein, J.; Patterson, D.N.; Wilson, G.M.; Toth, E.A. Characterization of the essential activities of Saccharomyces cerevisiae Mtr4p, a 3'->5' helicase partner of the nuclear exosome (2008), J. Biol. Chem., 283, 4930-4942.
[Leshchiner 2006] Leshchiner, A.D.; Solovyev, A.G.; Morozov, S.Y.; Kalinina, N.O. A minimal region in the NTPase/helicase domain of the TGBp1 plant virus movement protein is responsible for ATPase activity and cooperative RNA binding (2006), J. Gen. Virol., 87, 3087-3095.
[Talavera 2005] Talavera, M.A.; Matthews, E.E.; Eliason, W.K.; Sagi, I.; Wang, J.; Henn, A.; De La Cruz, E.M. Hydrodynamic characterization of the DEAD-box RNA helicase DbpA (2005), J. Mol. Biol., 355, 697-707.
[Gross 1998] Gross, C.H.; Shuman, S. The nucleoside triphosphatase and helicase activities of vaccinia virus NPH-II are essential for virus replication (1998), J. Virol., 72, 4729-4736.
[Imamura 1998] Imamura, O.; Saiki, K.; Tani, T.; Ohshima, Y.; Sugawara, M.; Furuichi. Y. Cloning and characterization of a human DEAH-box RNA helicase, a functional homolog of fission yeast Cdc28/Prp8 (1998), Nucleic Acids Res., 26, 2063-2068.
[Wen 2009] Wen, G.; Xue, J.; Shen, Y.; Zhang, C.; Pan, Z. Characterization of classical swine fever virus (CSFV) nonstructural protein 3 (NS3) helicase activity and its modulation by CSFV RNA-dependent RNA polymerase (2009), Virus Res., 141, 63-70.
[Lescar 2008] Lescar, J.; Luo, D.; Xu, T.; Sampath, A.; Lim, S.P.; Canard, B.; Vasudevan, S.G. Towards the design of antiviral inhibitors against flaviviruses: the case for the multifunctional NS3 protein from Dengue virus as a target (2008), Antiviral Res., 80, 94-101.
[Schnettler 2009] Schnettler, E.; de Vries, W.; Hemmes, H.; Haasnoot, J.; Kormelink, R.; Goldbach, R.; Berkhout, B. The NS3 protein of rice hoja blanca virus complements the RNAi suppressor function of HIV-1 Tat (2009), EMBO Rep., 10, 258-263.
[Wang 2009a] Wang, C.C.; Huang, Z.S.; Chiang, P.L.; Chen, C.T.; Wu, H.N. Analysis of the nucleoside triphosphatase, RNA triphosphatase, and unwinding activities of the helicase domain of dengue virus NS3 protein (2009), FEBS Lett., 583, 691-696.
[Worrall 2008] Worrall, J.A.; Howe, F.S.; McKay, A.R.; Robinson, C.V.; Luisi, B.F. Allosteric activation of the ATPase activity of the Escherichia coli RhlB RNA helicase (2008), J. Biol. Chem., 283, 5567-5576.
[Beran 2009] Beran, R.K.; Lindenbach, B.D.; Pyle, A.M. The NS4A protein of hepatitis C virus promotes RNA-coupled ATP hydrolysis by the NS3 helicase (2009), J. Virol., 83, 3268-3275.
[Theissen 2008] Theissen, B.; Karow, A.R.; Koehler, J.; Gubaev, A.; Klostermeier, D. Cooperative binding of ATP and RNA induces a closed conformation in a DEAD box RNA helicase (2008), Proc. Natl. Acad. Sci. USA, 105, 548-553.
[Feito 2008] Feito, M.J.; Gomez-Gutierrez, J.; Ayora, S.; Alonso, J.C.; Peterson, D.; Gavilanes, F. Insights into the oligomerization state-helicase activity relationship of West Nile virus NS3 NTPase/helicase (2008), Virus Res., 135, 166-174.
[Shi 2010] Shi, M.; Collett, M.; Loros, J.J.; Dunlap, J.C. FRQ-interacting RNA helicase mediates negative and positive feedback in the Neurospora circadian clock (2010), Genetics, 184, 351-361.
[Despins 2010] Despins, S.; Issur, M.; Bougie, I.; Bisaillon, M. Deciphering the molecular basis for nucleotide selection by the West Nile virus RNA helicase (2010), Nucleic Acids Res., 38, 5493-5506.
[Carter 2010] Carter, C.L.; Lin, C.; Liu, C.Y.; Yang, L.; Liu, Z.R. Phosphorylated p68 RNA helicase activates Snail1 transcription by promoting HDAC1 dissociation from the Snail1 promoter (2010), Oncogene, 29, 5427-5436.
[Ranji 2011] Ranji, A.; Shkriabai, N.; Kvaratskhelia, M.; Musier-Forsyth, K.; Boris-Lawrie, K. Features of double-stranded RNA-binding domains of RNA helicase A are necessary for selective recognition and translation of complex mRNAs (2011), J. Biol. Chem., 286, 5328-5337.
[Booy 2012] Booy, E.P.; Meier, M.; Okun, N.; Novakowski, S.K.; Xiong, S.; Stetefeld, J.; McKenna, S.A. The RNA helicase RHAU (DHX36) unwinds a G4-quadruplex in human telomerase RNA and promotes the formation of the P1 helix template boundary (2012), Nucleic Acids Res., 40, 4110-4124.
[Xing 2014] Xing, L.; Niu, M.; Zhao, X.; Kleiman, L. Different activities of the conserved lysine residues in the double-stranded RNA binding domains of RNA helicase A in vitro and in the cell (2014), Biochim. Biophys. Acta, 1840, 2234-2243.
[Hug 2014] Hug, N.; Caceres, J.F. The RNA helicase DHX34 activates NMD by promoting a transition from the surveillance to the decay-inducing complex (2014), Cell Rep., 8, 1845-1856.
[Guo 2015] Guo, M.; Hundseth, K.; Ding, H.; Vidhyasagar, V.; Inoue, A.; Nguyen, C.H.; Zain, R.; Lee, J.S.; Wu, Y. A distinct triplex DNA unwinding activity of ChlR1 helicase (2015), J. Biol. Chem., 290, 5174-5189.
[Fiorini 2015] Fiorini, F.; Bagchi, D.; Le Hir, H.; Croquette, V. Human Upf1 is a highly processive RNA helicase and translocase with RNP remodelling activities (2015), Nat. Commun., 6, 7581.
[Nicklas 2015] Nicklas, S.; Okawa, S.; Hillje, A.L.; Gonzalez-Cano, L.; Del Sol, A.; Schwamborn, J.C. The RNA helicase DDX6 regulates cell-fate specification in neural stem cells via miRNAs (2015), Nucleic Acids Res., 43, 2638-2654.
[Asakura 2012] Asakura, Y.; Galarneau, E.; Watkins, K.P.; Barkan, A.; van Wijk, K.J. Chloroplast RH3 DEAD box RNA helicases in maize and Arabidopsis function in splicing of specific group II introns and affect chloroplast ribosome biogenesis (2012), Plant Physiol., 159, 961-974.
[Absmeier 2016] Absmeier, E.; Santos, K.F.; Wahl, M.C. Functions and regulation of the Brr2 RNA helicase during splicing (2016), Cell Cycle, 15, 3362-3377 .
[Conrad 2016] Conrad, K.S.; Hurley, J.M.; Widom, J.; Ringelberg, C.S.; Loros, J.J.; Dunlap, J.C.; Crane, B.R. Structure of the frequency-interacting RNA helicase a protein interaction hub for the circadian clock (2016), EMBO J., 35, 1707-1719 .
[Kim 2016] Kim, S.; Corvaglia, A.R.; Leo, S.; Cheung, A.; Francois, P. Characterization of RNA helicase CshA and its role in protecting mRNAs and small RNAs of Staphylococcus aureus strain Newman (2016), Infect. Immun., 84, 833-844 .
[Intile 2015] Intile, P.J.; Balzer, G.J.; Wolfgang, M.C.; Yahr, T.L. The RNA helicase DeaD stimulates ExsA translation to promote expression of the Pseudomonas aeruginosa type III secretion system (2015), J. Bacteriol., 197, 2664-2674 .
[Aryanpur 2019] Aryanpur, P.P.; Renner, D.M.; Rodela, E.; Mittelmeier, T.M.; Byrd, A.; Bolger, T.A. The DEAD-box RNA helicase Ded1 has a role in the translational response to TORC1 inhibition (2019), Mol. Biol. Cell, 30, 2171-2184 .
[De 2015] De, I.; Bessonov, S.; Hofele, R.; dos Santos, K.; Will, C.L.; Urlaub, H.; Luehrmann, R.; Pena, V. The RNA helicase Aquarius exhibits structural adaptations mediating its recruitment to spliceosomes (2015), Nat. Struct. Mol. Biol., 22, 138-144 .
[Bobik 2017] Bobik, K.; McCray, T.N.; Ernest, B.; Fernandez, J.C.; Howell, K.A.; Lane, T.; Staton, M.; Burch-Smith, T.M. The chloroplast RNA helicase ISE2 is required for multiple chloroplast RNA processing steps in Arabidopsis thaliana (2017), Plant J., 91, 114-131 .
[Xu 2017] Xu, L.; Wang, L.; Peng, J.; Li, F.; Wu, L.; Zhang, B.; Lv, M.; Zhang, J.; Gong, Q.; Zhang, R.; Zuo, X.; Zhang, Z.; Wu, J.; Tang, Y.; Shi, Y. Insights into the structure of dimeric RNA helicase CsdA and indispensable role of its C-terminal regions (2017), Structure, 25, 1795-1808.e5 .